Relations of Homo sapiens CPT2 in Recon X, through Pathway Commons
These relations were computed from reaction records, so a cited paper may support only one of the underlying steps.

CPT2 catalyses a step that follows the step catalysed by AACS [PMID 44, 3955080, 7551818, 7977144, 8214594, 8491807 and 31 more]; AANAT [PMID 44, 1528846, 3955080, 7551818, 7977144, 8214594 and 32 more]; ABCD1 [PMID 1988962, 17039367, 18854420]; ACAA2 [PMID 1528846, 1988962, 4721607, 7649996, 7711730, 7775433 and 14 more]; ACACA [PMID 12651823, 18192268]; ACACB [PMID 12651823, 18192268]; ACADM [PMID 20195903, 20490924]; ACAT1 [PMID 676035, 1528846, 1988962, 7711730, 11274214, 17371050 and 2 more]; ACAT2 [PMID 44, 1528846, 3955080, 7551818, 7977144, 8214594 and 30 more]; ACOT12 [PMID 44, 1528846, 3955080, 6109001, 7551818, 7977144 and 32 more]; ACOT2 [PMID 1528846, 1988962, 7711730, 9153233, 10092594, 10578051 and 13 more]; ACOT6 [PMID 44, 1988962, 3955080, 7551818, 7977144, 8214594 and 40 more]; ACOT7 [PMID 1528846, 1988962, 9153233, 10092594, 10578051, 10817395 and 7 more]; ACP2 [PMID 44, 3741411, 3955080, 6884990, 7551818, 7977144 and 34 more]; ACP3 [PMID 44, 3741411, 3955080, 6884990, 7551818, 7977144 and 34 more]; ACP5 [PMID 44, 3741411, 3955080, 6884990, 7551818, 7977144 and 34 more]; ACP6 [PMID 44, 3741411, 3955080, 6884990, 7551818, 7977144 and 34 more]; ACSL1 [PMID 44, 1528846, 1531127, 1988962, 3955080, 7551818 and 38 more]; ACSL3 [PMID 44, 1528846, 1531127, 1988962, 3955080, 7551818 and 37 more]; ACSL4 [PMID 44, 1528846, 1988962, 3955080, 7551818, 7977144 and 36 more]; ACSL5 [PMID 1528846, 1531127, 1988962, 9784915, 10479480, 10675551 and 2 more]; ACSM1 [PMID 3297476, 11470804]; ACSS2 [PMID 10843999, 12623130, 20056909]; ADH1A [PMID 1528846, 1988962, 11274214]; ADH1B [PMID 1528846, 1988962, 11274214].
CPT2 catalyses a step that follows the step catalysed by ADH1C [PMID 1528846, 1988962, 11274214]; ADH4 [PMID 1528846, 1988962, 11274214]; ADH5 [PMID 1528846, 1988962, 11274214]; ADH6 [PMID 1528846, 1988962, 11274214]; ADH7 [PMID 1528846, 1988962, 11274214]; AGPAT1 [PMID 44, 838734, 1528846, 3955080, 7551818, 7977144 and 30 more]; AGPAT2 [PMID 44, 1528846, 3955080, 7551818, 7977144, 8214594 and 29 more]; AGPAT4 [PMID 44, 1528846, 3955080, 6361812, 7551818, 7977144 and 32 more]; AGPAT5 [PMID 44, 1528846, 3955080, 7551818, 7977144, 8214594 and 29 more]; ALAS1 [PMID 1528846, 1939222, 1988962, 2095458, 2263504, 7711730 and 2 more]; ALAS2 [PMID 1528846, 1939222, 1988962, 2095458, 2263504, 7711730 and 2 more]; ALDH1A3 [PMID 44, 3955080, 6884990, 7551818, 7977144, 8214594 and 30 more]; ALDH3A1 [PMID 44, 3955080, 6884990, 7551818, 7977144, 8214594 and 30 more]; ALDH3B1 [PMID 44, 3955080, 6884990, 7551818, 7977144, 8214594 and 30 more]; ALDH3B2 [PMID 44, 3955080, 6884990, 7551818, 7977144, 8214594 and 30 more]; ALPG [PMID 44, 3741411, 3955080, 6884990, 7551818, 7977144 and 34 more]; ALPI [PMID 44, 3741411, 3955080, 6884990, 7551818, 7977144 and 34 more]; ALPL [PMID 44, 3741411, 3955080, 6884990, 7551818, 7977144 and 34 more]; ALPP [PMID 44, 3741411, 3955080, 6884990, 7551818, 7977144 and 34 more]; BAAT [PMID 44, 1528846, 1988962, 3955080, 7551818, 7977144 and 43 more]; BBOX1 [PMID 44, 1528846, 1988962, 3955080, 7551818, 7977144 and 32 more]; BCKDHB [PMID 1528846, 1988962, 2699399, 9665099, 11274214]; CHAT [PMID 44, 1528846, 3955080, 7551818, 7977144, 8214594 and 30 more]; COASY [PMID 44, 1528846, 3955080, 7551818, 7977144, 8214594 and 30 more]; CPT1B [PMID 44, 1528846, 1988962, 3955080, 7551818, 7977144 and 32 more].
CPT2 catalyses a step that follows the step catalysed by CPT1C [PMID 44, 1528846, 1988962, 3955080, 7551818, 7977144 and 31 more]; CRAT [PMID 1528846, 1988962, 3759988, 11257506, 11274214, 12526798]; CS [PMID 1528846, 1988962, 6824331, 7711730, 9792662, 9809442 and 6 more]; DBI [PMID 44, 7977144, 8001684, 8214594, 8491807, 8496747 and 11 more]; DGAT1 [PMID 44, 1528846, 3955080, 7551818, 7977144, 8214594 and 30 more]; DGAT2 [PMID 44, 1528846, 3955080, 7551818, 7977144, 8214594 and 30 more]; ECHS1 [PMID 1528846, 1988962, 8188708, 11274214, 11580916, 20195903 and 1 more]; EGFR [PMID 6361812, 8132483, 14598172, 18175080, 20591710]; ELOVL2 [PMID 1528846, 6361812, 8132483, 12371743, 14598172, 18175080 and 1 more]; ELOVL4 [PMID 44, 1528846, 3955080, 7551818, 7977144, 8214594 and 32 more]; ELOVL5 [PMID 1528846, 6361812, 8132483, 10970790, 14598172, 18175080 and 1 more]; ELOVL6 [PMID 1528846, 6361812, 8132483, 11567032, 14598172, 18175080 and 1 more]; ENPP1 [PMID 44, 1121274, 1528846, 1679347, 1988962, 3194209 and 42 more]; ENTPD1 [PMID 1528846, 1988962, 7592562, 11274214, 11923312, 11994049 and 2 more]; ENTPD3 [PMID 1528846, 1988962, 7592562, 11274214, 11923312, 11994049 and 2 more]; ENTPD8 [PMID 1528846, 1988962, 7592562, 11274214, 11923312, 11994049 and 2 more]; ESCO1 [PMID 6361812, 8132483, 14598172, 18175080, 20591710]; ESCO2 [PMID 6361812, 8132483, 14598172, 18175080, 20591710]; FADS1 [PMID 1988962]; FADS2; FASN [PMID 44, 1528846, 1988962, 2669958, 3955080, 7551818 and 34 more]; GCAT [PMID 1528846, 1988962, 2263504, 10712613, 11274214]; GLYAT [PMID 657530, 931988, 1528846, 1988962, 3705620, 3707752 and 6 more]; GNPAT [PMID 44, 1528846, 3955080, 7551818, 7977144, 8214594 and 31 more]; GNPNAT1 [PMID 44, 1528846, 3955080, 7551818, 7977144, 8214594 and 29 more].
CPT2 catalyses a step that follows the step catalysed by GPAT4 [PMID 44, 1528846, 3955080, 7551818, 7977144, 8214594 and 29 more]; GPD2 [PMID 44, 1924964, 2009071, 2884217, 3955080, 7341659 and 34 more]; HADH [PMID 20195903, 20490924]; HADHB [PMID 1528846, 1988962, 7649996, 7711730, 7775433, 7923814 and 11 more]; HIBCH [PMID 44, 1528846, 3955080, 7551818, 7711730, 7977144 and 32 more]; HMGCR [PMID 44, 1528846, 3955080, 6833883, 7551818, 7977144 and 33 more]; HMGCS1 [PMID 44, 1358203, 1528846, 3955080, 7551818, 7913309 and 31 more]; HMGCS2 [PMID 44, 1358203, 1528846, 1988962, 3955080, 7551818 and 35 more]; HYAL3 [PMID 6361812, 8132483, 14598172, 18175080, 20591710]; IDH1 [PMID 44, 1735445, 1988962, 2355017, 3955080, 6361812 and 34 more]; IDH2 [PMID 44, 1735445, 1988962, 2355017, 3955080, 6361812 and 34 more]; LEFTY1 [PMID 44, 438652, 3955080, 6173037, 7551818, 7977144 and 33 more]; LPGAT1 [PMID 6361812, 8132483, 14598172, 18175080, 20591710]; MBOAT2 [PMID 1528846, 6361812, 8132483, 14598172, 18175080, 20591710]; MBOAT7 [PMID 1528846, 6361812, 8132483, 14598172, 18175080, 20591710]; MCAT [PMID 1528846, 1988962, 7711730, 11274214, 12882974]; MCCC1 [PMID 1528846, 1988962, 7059658, 11274214]; MCCC2 [PMID 1528846, 1988962, 7059658, 11274214]; MLYCD [PMID 12123667, 12955715, 20056909]; MOGAT1 [PMID 44, 1528846, 3955080, 7551818, 7977144, 8214594 and 29 more]; MOGAT2 [PMID 44, 1528846, 3955080, 7551818, 7977144, 8214594 and 29 more]; NAGS [PMID 1528846, 1988962, 7126172, 7711730, 8898873, 11274214 and 3 more]; NUDT12 [PMID 44, 3741411, 3955080, 6884990, 7551818, 7977144 and 34 more]; OXSM [PMID 6361812, 8132483, 14598172, 18175080, 20591710]; PANK1 [PMID 1121274, 1528846, 1679347, 1988962, 3194209, 6378901 and 2 more].
CPT2 catalyses a step that follows the step catalysed by PANK2 [PMID 1121274, 1528846, 1679347, 1988962, 3194209, 6378901 and 2 more]; PANK3 [PMID 1121274, 1528846, 1679347, 1988962, 3194209, 6378901 and 2 more]; PANK4 [PMID 1121274, 1528846, 1679347, 1988962, 3194209, 6378901 and 2 more]; PIGW [PMID 44, 3955080, 7551818, 7977144, 8214594, 8491807 and 29 more]; PNP [PMID 6087295, 9305963, 15748706]; PNPLA3 [PMID 6361812, 8132483, 14598172, 18175080, 20591710]; PYCR1 [PMID 44, 438652, 3955080, 6173037, 7551818, 7977144 and 33 more]; PYCR2 [PMID 44, 438652, 3955080, 6173037, 7551818, 7977144 and 33 more]; PYCR3 [PMID 44, 438652, 3955080, 6173037, 7551818, 7977144 and 33 more]; RPL14 [PMID 10479480]; RRM1 [PMID 1988962, 15907797, 17530838, 18286258]; RRM2 [PMID 1988962, 15907797, 17530838, 18286258]; RRM2B [PMID 1988962, 15907797, 17530838, 18286258]; SAT1 [PMID 44, 1528846, 3955080, 7551818, 7873553, 7977144 and 31 more]; SAT2 [PMID 44, 1528846, 3955080, 7551818, 7977144, 8214594 and 30 more]; SCD [PMID 1528846, 1988962, 8076640, 9620315, 11274214, 14967823]; SCD5 [PMID 1528846, 1988962, 8076640, 9620315, 11274214]; SCP2 [PMID 1528846, 1988962, 10706581, 11274214]; SDS [PMID 34392, 1528846, 1988962, 6151837, 7696329, 11274214 and 3 more]; SLC22A5 [PMID 44, 1988962, 3955080, 7551818, 7977144, 8214594 and 33 more]; SLC25A16 [PMID 44, 1528846, 1988962, 3955080, 7551818, 7711730 and 36 more]; SLC25A20 [PMID 44, 1528846, 1988962, 3955080, 7551818, 7711730 and 35 more]; SLC27A2 [PMID 44, 1528846, 3955080, 7551818, 7977144, 8214594 and 34 more]; SLC27A3 [PMID 16357361, 16868315, 17495600, 17901542]; SLC27A4 [PMID 9, 2009, 1988962, 10518211, 12856180, 16357361 and 4 more].
CPT2 catalyses a step that follows the step catalysed by SLC27A5 [PMID 16357361, 16868315, 17495600, 17901542]; SLC27A6 [PMID 16357361, 16868315, 17495600, 17901542]; SLC33A1 [PMID 44, 3955080, 6361812, 7551818, 7977144, 8132483 and 31 more]; SOAT1 [PMID 44, 1528846, 3955080, 7551818, 7977144, 8214594 and 33 more]; SOAT2 [PMID 44, 1528846, 3955080, 7551818, 7977144, 8214594 and 30 more]; SPR [PMID 1528846, 1735445, 1988962, 2355017, 6361812, 7892212 and 1 more]; SPTLC1 [PMID 44, 1528846, 3955080, 7551818, 7977144, 8214594 and 30 more]; SPTLC2 [PMID 44, 1528846, 3955080, 7551818, 7977144, 8214594 and 30 more]; SUCLA2 [PMID 1528846, 1988962, 7711730, 9765290, 9765291, 10727444 and 6 more]; SUCLG1 [PMID 1528846, 1988962, 7711730, 9765290, 9765291, 10727444 and 7 more]; SUCLG2 [PMID 1528846, 1988962, 7711730, 9765290, 9765291, 10727444 and 6 more]; TAFAZZIN [PMID 6361812, 8132483, 14598172, 18175080, 20591710]; TUBA8 [PMID 1528846, 1988962, 8188708, 11274214, 11580916].
CPT2 catalyses a step that precedes the step catalysed by AACS [PMID 44, 1528846, 1988962, 3955080, 7551818, 7977144 and 33 more]; ACAA2 [PMID 1528846, 7649996, 7775433, 7923814, 9469587, 9568246 and 10 more]; ACAD10 [PMID 2565344]; ACAD11 [PMID 2565344]; ACAD8 [PMID 2565344]; ACAD9 [PMID 2565344]; ACADL [PMID 8973539, 10407780, 11356167]; ACADM [PMID 1528846, 1988962, 2565344, 3035565, 9819701, 11274214 and 2 more]; ACADS [PMID 1528846, 1988962, 2565344, 3035565, 11274214, 20195903 and 1 more]; ACADSB [PMID 2565344]; ACADVL [PMID 1528846, 1540149, 1988962, 7711730, 9510849, 11274214 and 5 more]; ACAT1 [PMID 676035, 1528846, 5725512, 17371050]; ACAT2 [PMID 44, 1528846, 1988962, 3955080, 7551818, 7977144 and 32 more]; ACLY [PMID 44, 1528846, 1988962, 2295639, 3955080, 7551818 and 33 more]; ACOT12 [PMID 44, 238571, 1988962, 2901103, 3955080, 7551818 and 34 more]; ACOT2 [PMID 1528846, 1988962, 9153233, 10092594, 10578051, 10817395 and 6 more]; ACOT6 [PMID 44, 1988962, 3955080, 7551818, 7977144, 8214594 and 40 more]; ACOT7 [PMID 1528846, 1988962, 9153233, 10092594, 10578051, 10817395 and 6 more]; ACOX1 [PMID 1528846, 1988962, 7775433, 8973539, 10407780, 11356167]; ACP2 [PMID 44, 1988962, 3741411, 3955080, 6884990, 7551818 and 36 more]; ACP3 [PMID 44, 1988962, 3741411, 3955080, 6884990, 7551818 and 36 more]; ACP5 [PMID 44, 1988962, 3741411, 3955080, 6884990, 7551818 and 36 more]; ACP6 [PMID 44, 1988962, 3741411, 3955080, 6884990, 7551818 and 36 more]; ACSBG2 [PMID 44, 1528846, 1988962, 3955080, 7551818, 7977144 and 33 more]; ACSL1 [PMID 44, 1528846, 1531127, 1988962, 3955080, 7551818 and 38 more].
CPT2 catalyses a step that precedes the step catalysed by ACSL3 [PMID 44, 1528846, 1531127, 1988962, 3955080, 7551818 and 37 more]; ACSL4 [PMID 44, 1988962, 3955080, 7551818, 7977144, 8214594 and 35 more]; ACSL5 [PMID 44, 1531127, 1988962, 3955080, 7551818, 7977144 and 35 more]; ACSM1 [PMID 1528846, 3297476, 10434065, 11470804]; ACSS1 [PMID 1528846, 4326157, 11150295]; ACSS2 [PMID 44, 1528846, 1988962, 3955080, 7551818, 7977144 and 33 more]; ADH1A; ADH1B; ADH1C; ADH4; ADH5; ADH6; ADH7; AGPAT4 [PMID 44, 3955080, 6361812, 7551818, 7977144, 8132483 and 31 more]; ALDH1A3 [PMID 44, 1988962, 3955080, 6884990, 7551818, 7977144 and 32 more]; ALDH3A1 [PMID 44, 1528846, 1988962, 3955080, 6884990, 7551818 and 33 more]; ALDH3B1 [PMID 44, 1528846, 1988962, 3955080, 6884990, 7551818 and 33 more]; ALDH3B2 [PMID 44, 1528846, 1988962, 3955080, 6884990, 7551818 and 33 more]; ALDH6A1 [PMID 1527093, 1528846, 6418146, 10947204]; ALPG [PMID 44, 1988962, 3741411, 3955080, 6884990, 7551818 and 36 more]; ALPI [PMID 44, 1988962, 3741411, 3955080, 6884990, 7551818 and 36 more]; ALPL [PMID 44, 1988962, 3741411, 3955080, 6884990, 7551818 and 36 more]; ALPP [PMID 44, 1988962, 3741411, 3955080, 6884990, 7551818 and 36 more]; AOC1 [PMID 1528846, 1988962, 12654921]; BAAT [PMID 44, 1988962, 3955080, 7551818, 7977144, 8214594 and 42 more].
CPT2 catalyses a step that precedes the step catalysed by BCKDHA [PMID 1429740, 1528846, 2365818, 2914958, 3718468, 9621512]; BCKDHB [PMID 1429740, 1528846, 2365818, 2699399, 2914958, 3718468 and 2 more]; CHAT [PMID 44, 1988962, 3955080, 7551818, 7977144, 8214594 and 31 more]; CPT1B [PMID 44, 1528846, 1988962, 3955080, 7551818, 7977144 and 32 more]; CPT1C [PMID 44, 1528846, 1988962, 3955080, 7551818, 7977144 and 31 more]; CRAT [PMID 1528846, 1988962, 3759988, 11257506, 11274214, 12526798]; DBI [PMID 44, 7977144, 8001684, 8930414, 11859412, 14518824 and 6 more]; DBT [PMID 1429740, 1528846, 2365818, 2914958, 3718468, 9621512]; DLD [PMID 1429740, 1528846, 1542694, 2365818, 2914958, 3718468 and 3 more]; DLST [PMID 1542694]; ECHS1 [PMID 20195903, 20490924]; EGFR [PMID 44, 3955080, 6361812, 7551818, 7977144, 8132483 and 31 more]; ELOVL2 [PMID 44, 3955080, 6361812, 7551818, 7977144, 8132483 and 31 more]; ELOVL4 [PMID 11138005, 12651823, 15189125, 18192268]; ELOVL5 [PMID 44, 3955080, 6361812, 7551818, 7977144, 8132483 and 31 more]; ELOVL6 [PMID 44, 3955080, 6361812, 7551818, 7977144, 8132483 and 31 more]; ENPP1 [PMID 44, 1121274, 1679347, 1988962, 3194209, 3741411 and 41 more]; ENTPD1 [PMID 7592562]; ENTPD3 [PMID 7592562]; ENTPD8 [PMID 7592562]; ESCO1 [PMID 44, 3955080, 6361812, 7551818, 7977144, 8132483 and 31 more]; ESCO2 [PMID 44, 3955080, 6361812, 7551818, 7977144, 8132483 and 31 more]; FASN [PMID 44, 1988962, 2669958, 3955080, 7551818, 7977144 and 33 more]; GCAT [PMID 10712613]; GLYAT [PMID 657530, 1528846, 1988962, 3707752, 10079066, 10903396 and 1 more].
CPT2 catalyses a step that precedes the step catalysed by GLYCTK [PMID 44, 1988962, 3955080, 4561013, 7551818, 7977144 and 32 more]; GMPS [PMID 4073493]; GPD2 [PMID 44, 1924964, 1988962, 2009071, 2884217, 3955080 and 35 more]; GUK1 [PMID 15748706]; HADH [PMID 20195903, 20490924]; HADHB [PMID 1528846, 1988962, 7639525, 7649996, 7775433, 7923814 and 12 more]; HYAL3 [PMID 44, 3955080, 6361812, 7551818, 7977144, 8132483 and 31 more]; IDH1 [PMID 44, 1735445, 1988962, 2355017, 3955080, 6361812 and 34 more]; IDH2 [PMID 44, 1735445, 1988962, 2355017, 3955080, 6361812 and 34 more]; LEFTY1 [PMID 44, 438652, 1988962, 3955080, 6173037, 7551818 and 36 more]; LPGAT1 [PMID 44, 3955080, 6361812, 7551818, 7977144, 8132483 and 31 more]; MBOAT2 [PMID 44, 3955080, 6361812, 7551818, 7977144, 8132483 and 31 more]; MBOAT7 [PMID 44, 3955080, 6361812, 7551818, 7977144, 8132483 and 31 more]; MCAT [PMID 12882974]; MCCC1 [PMID 7059658]; MCCC2 [PMID 7059658]; MLYCD [PMID 12651823, 18192268]; NAGS [PMID 7126172, 8898873, 12459178, 12594532]; NUDT12 [PMID 44, 1988962, 3741411, 3955080, 6884990, 7551818 and 36 more]; OGDH [PMID 1542694]; OXSM [PMID 44, 3955080, 6361812, 7551818, 7977144, 8132483 and 31 more]; PANK1 [PMID 1121274, 1679347, 3194209, 6378901, 8241273]; PANK2 [PMID 1121274, 1679347, 3194209, 6378901, 8241273]; PANK3 [PMID 1121274, 1679347, 3194209, 6378901, 8241273]; PANK4 [PMID 1121274, 1679347, 3194209, 6378901, 8241273].
CPT2 catalyses a step that precedes the step catalysed by PDHA1 [PMID 12372595, 16436377]; PDHA2 [PMID 12372595, 16436377]; PDHB [PMID 12372595, 16436377]; PDHX [PMID 1542694, 12372595, 16436377]; PNPLA3 [PMID 44, 3955080, 6361812, 7551818, 7977144, 8132483 and 31 more]; PYCR1 [PMID 44, 438652, 1988962, 3955080, 6173037, 7551818 and 36 more]; PYCR2 [PMID 44, 438652, 1988962, 3955080, 6173037, 7551818 and 36 more]; PYCR3 [PMID 44, 438652, 1988962, 3955080, 6173037, 7551818 and 36 more]; SCD [PMID 8076640, 9620315]; SCD5 [PMID 8076640, 9620315]; SCP2 [PMID 1528846, 10706581]; SLC22A4 [PMID 44, 3955080, 7551818, 7977144, 8214594, 8491807 and 29 more]; SLC22A5 [PMID 44, 3955080, 7551818, 7977144, 8214594, 8491807 and 31 more]; SLC25A16 [PMID 44, 1988962, 3955080, 7551818, 7977144, 8214594 and 31 more]; SLC25A20 [PMID 1528846, 1988962, 7711730, 8214594, 8491807, 8496747 and 7 more]; SLC27A2 [PMID 44, 1528846, 1988962, 3955080, 7551818, 7977144 and 38 more]; SLC27A3 [PMID 44, 1988962, 3955080, 7551818, 7977144, 8214594 and 34 more]; SLC27A4 [PMID 9, 44, 2009, 1528846, 1988962, 3955080 and 41 more]; SLC27A5 [PMID 44, 1528846, 1988962, 3955080, 7551818, 7977144 and 35 more]; SLC27A6 [PMID 44, 1988962, 3955080, 7551818, 7977144, 8214594 and 34 more]; SLC33A1 [PMID 44, 3955080, 6361812, 7551818, 7977144, 8132483 and 31 more]; SPR [PMID 1528846, 1735445, 1988962, 2355017, 6361812, 7892212 and 1 more]; SUCLA2 [PMID 9765291, 13783048]; SUCLG1 [PMID 9765291, 13783048]; SUCLG2 [PMID 9765291, 13783048].
CPT2 catalyses a step that precedes the step catalysed by TAFAZZIN [PMID 44, 3955080, 6361812, 7551818, 7977144, 8132483 and 31 more].
CPT2 controls consumption of (15Z)-tetracosenoyl-CoA; (2E)-hexadecenoylcarnitine; (4Z,7Z,10Z,13Z,16Z)-docosapentaenoyl-CoA; (4Z,7Z,10Z,13Z,16Z,19Z)-docosahexaenoyl-CoA [PMID 1988962]; (5Z,8Z,11Z,14Z,17Z)-icosapentaenoyl-CoA; (6Z,9Z,12Z,15Z)-octadecatetraenoyl-CoA; (6Z,9Z,12Z,15Z,18Z)-tetracosapentaenoyl-CoA; (7Z,10Z,13Z,16Z,19Z)-docosapentaenoyl-CoA; (9E)-octadec-9-enoylcarnitine; (9Z,12Z,15Z,18Z)-tetracosatetraenoyl-CoA; (9Z,12Z,15Z,18Z,21Z)-Tetracosaheptaenoyl-CoA; (E)-hexadec-2-enoyl-CoA(4-); (R)-3-hydroxybutanoyl-CoA(4-) [PMID 17442642]; (R)-carnitine [PMID 44, 1528846, 1988962, 3955080, 7551818, 7977144 and 31 more]; (S)-3-hydroxydecanoyl-CoA [PMID 44]; (S)-3-hydroxylauroyl-CoA [PMID 44]; (S)-3-hydroxyoctadecanoyl-CoA [PMID 7977144]; (S)-3-hydroxypalmitoyl-CoA [PMID 44]; (S)-3-hydroxytetradecanoyl-CoA; 2'-deoxyguanosine [PMID 15748706]; 2-methylcrotonoyl-CoA(4-) [PMID 8930414, 14518824]; 3-hydroxydecanoylcarnitine [PMID 44]; 3-hydroxydodecanoylcarnitine [PMID 44]; 3-hydroxyhexadecanoylcarnitine [PMID 44]; 3-hydroxyisovaleryl-CoA.
CPT2 controls consumption of Alpha-Linolenyl carnitine; Cervonyl carnitine [PMID 1528846, 1988962, 11274214]; Hexacosanoyl Carnitine; Nervonyl carnitine; O-butanoylcarnitine [PMID 18175080, 20591710]; O-heptadecanoylcarnitine [PMID 1528846, 1988962, 11274214]; O-octanoyl-L-carnitine [PMID 20413428, 21083904]; O-palmitoyl-L-carnitine [PMID 1528846, 1988962, 7711730]; Stearidonyl carnitine; Timnodonyl carnitine; adipoyl-CoA; all-cis-icosa-8,11,14-trienoyl-CoA; alpha-linolenoyl-CoA; arachidonoyl-CoA(4-) [PMID 1988962]; butyryl-CoA(4-) [PMID 18175080, 20591710]; coenzyme A(4-) [PMID 44, 1528846, 1988962, 3955080, 7551818, 7711730 and 32 more]; decanoyl-CoA(4-) [PMID 18075239, 18767270]; dihomo-gamma-linolenyl carnitine; gamma-Linolenyl carnitine; gamma-linolenoyl-CoA(4-); glutaryl-CoA(5-) [PMID 16602100]; hexacosanoyl-CoA; icosanoyl-CoA; isovaleryl-CoA(4-) [PMID 20591710, 20807522]; lauroyl-CoA(4-) [PMID 3955080, 9498103, 12828998].
CPT2 controls consumption of malonyl-CoA(5-) [PMID 12651823, 18192268]; myristoyl-CoA(4-) [PMID 12403251, 15653102, 19137688]; octanoyl-CoA(4-) [PMID 20413428, 21083904]; palmitoyl-CoA(4-) [PMID 1528846, 1988962]; propionyl-CoA(4-) [PMID 20056909]; stearoyl-CoA(4-) [PMID 1988962]; stearoylcarnitine [PMID 1528846, 1988962]; succinyl-CoA(5-) [PMID 15060085]; tetracosanoyl-CoA; tetracosatetraenoyl carnitine; trans-2-octadecenoyl-CoA; trans-dodec-2-enoyl-CoA(4-) [PMID 18678604]; trans-oct-2-enoyl-CoA.
CPT2 controls production of (15Z)-tetracosenoyl-CoA; (2E)-hexadecenoylcarnitine; (4Z,7Z,10Z,13Z,16Z)-docosapentaenoyl-CoA; (4Z,7Z,10Z,13Z,16Z,19Z)-docosahexaenoyl-CoA [PMID 1528846, 1988962, 11274214]; (5Z,8Z,11Z,14Z,17Z)-icosapentaenoyl-CoA; (6Z,9Z,12Z,15Z)-octadecatetraenoyl-CoA; (6Z,9Z,12Z,15Z,18Z)-tetracosapentaenoyl-CoA; (7Z,10Z,13Z,16Z,19Z)-docosapentaenoyl-CoA; (9E)-octadec-9-enoylcarnitine; (9Z,12Z,15Z,18Z)-tetracosatetraenoyl-CoA; (9Z,12Z,15Z,18Z,21Z)-Tetracosaheptaenoyl-CoA; (E)-hexadec-2-enoyl-CoA(4-); (R)-3-hydroxybutanoyl-CoA(4-) [PMID 17442642]; (R)-carnitine [PMID 44, 1528846, 1988962, 3955080, 7551818, 7977144 and 31 more]; (S)-3-hydroxydecanoyl-CoA [PMID 44]; (S)-3-hydroxylauroyl-CoA [PMID 44]; (S)-3-hydroxyoctadecanoyl-CoA [PMID 7977144]; (S)-3-hydroxypalmitoyl-CoA [PMID 44]; (S)-3-hydroxytetradecanoyl-CoA; 2'-deoxyguanosine 5'-monophosphate(2-) [PMID 15748706]; 2-methylcrotonoyl-CoA(4-) [PMID 8930414, 14518824]; 3-hydroxydecanoylcarnitine [PMID 44]; 3-hydroxydodecanoylcarnitine [PMID 44]; 3-hydroxyhexadecanoylcarnitine [PMID 44]; 3-hydroxyisovaleryl-CoA.
CPT2 controls production of Alpha-Linolenyl carnitine; Cervonyl carnitine [PMID 1988962]; Hexacosanoyl Carnitine; Nervonyl carnitine; O-butanoylcarnitine [PMID 18175080, 20591710]; O-heptadecanoylcarnitine [PMID 1988962]; O-octanoyl-L-carnitine [PMID 20413428, 21083904]; O-palmitoyl-L-carnitine [PMID 1528846, 1988962]; Stearidonyl carnitine; Timnodonyl carnitine; adipoyl-CoA; all-cis-icosa-8,11,14-trienoyl-CoA; alpha-linolenoyl-CoA; arachidonoyl-CoA(4-) [PMID 1528846, 1988962]; butyryl-CoA(4-) [PMID 18175080, 20591710]; coenzyme A(4-) [PMID 44, 1528846, 1988962, 3955080, 7551818, 7977144 and 31 more]; decanoyl-CoA(4-) [PMID 18075239, 18767270]; dihomo-gamma-linolenyl carnitine; gamma-Linolenyl carnitine; gamma-linolenoyl-CoA(4-); glutaryl-CoA(5-) [PMID 16602100]; hexacosanoyl-CoA; icosanoyl-CoA; isovaleryl-CoA(4-) [PMID 20591710, 20807522]; lauroyl-CoA(4-) [PMID 3955080, 9498103, 12828998].
CPT2 controls production of malonyl-CoA(5-) [PMID 12651823, 18192268]; myristoyl-CoA(4-) [PMID 12403251, 15653102, 19137688]; octanoyl-CoA(4-) [PMID 20413428, 21083904]; palmitoyl-CoA(4-) [PMID 1528846, 1988962, 7711730]; stearoyl-CoA(4-) [PMID 1528846, 1988962]; stearoylcarnitine [PMID 1988962]; succinyl-CoA(5-) [PMID 15060085]; tetracosanoyl-CoA; tetracosatetraenoyl carnitine; trans-2-octadecenoyl-CoA; trans-dodec-2-enoyl-CoA(4-) [PMID 18678604]; trans-oct-2-enoyl-CoA.